MNXR187210: reaction in the MetaNetX namespace

Reaction: Acetylated-Alginate [side 1] = Acetylated-Alginate [side 2]
Mass and charge balanced. Transport between compartments.
Compounds:
- Acetylated-Alginate (MNXM744285; seedM:cpd36692), C34H39O33*2, charge -5, SMILES [*]O[C@@H]1O[C@@H](C(=O)[O-])[C@@H](O[C@@H]2O[C@H](C(=O)[O-])[C@@H](O[C@@H]3O[C@@H](C(=O)[O-])[C@@H](O[C@@H]4O[C@H](C(=O)[O-])[C@@H](O[C@@H]5O[C@@H](C(=O)[O-])[C@@H](O[*])[C@H](O)[C@@H]5O)[C@H](O)[C@@H]4OC(C)=O)[C@H](O)[C@@H]3O)[C@H](OC(C)=O)[C@@H]2O)[C@H](O)[C@@H]1O

The same reaction in each source database:
- ModelSEED rxn47002: Acetylated-Alginate [inside] = Acetylated-Alginate [outside]
